ARFGAP2 (Homo sapiens): relations recorded in Comparative Toxicogenomics Database
This database curates links between chemicals and genes. Its gene-to-gene pairs are inferred by rule, often only because both genes are linked to the same chemical, so the cited papers may not show a direct effect.

ARFGAP2 has its expression controlled by FGF2 [PMID 37664457].
ARFGAP2 is affected by 1-Hydroxypyrene [PMID 21854004]; 2-methylcholine [PMID 21179406]; 4,4'-sulfonyldiphenol [PMID 34186270]; CGP 52608 [PMID 28238834]; FR900359 [PMID 37730182]; N(alpha)-methyl-L-tryptophan [PMID 31054353]; Resveratrol [PMID 23557933]; Selenium [PMID 19244175]; acrolein [PMID 32699268]; acrylamide [PMID 32763439]; alpha-pinene [PMID 32699268]; atrazine [PMID 22378314]; benzene [PMID 19162166]; bisphenol A [PMID 34186270]; caffeine [PMID 35688186]; ivermectin [PMID 32959892]; ozone [PMID 32699268]; sodium arsenite [PMID 33939924]; sodium dodecyl sulfate [PMID 31734321]; temozolomide [PMID 31758290]; trichostatin A [PMID 28542535]; valproic acid [PMID 21427059, 29154799]; volatile organic compound [PMID 32699268].
ARFGAP2 is in a complex with CAPRIN1; RORA.